H1f0 (MGI:MGI:95893)
GO-CAM causal activity model. Organism: Mus musculus.

Other statements:
- H1f0 (located in nucleus (part of 2-cell stage embryo)) [direct assay: PMID 9067599]
- H1f0 (located in nucleus) [direct assay: PMID 12606334]